Organism: Homo sapiens

Steps in order:

(1) Transcription
Template: SOCS1 (IMR_0100839) (DNA) [chromatin]
Product: mRNA (SOCS1) (IGS_0000040) [nucleoplasm]
Regulated by: STAT dimer_Yp [chromatin]
Where:
  STAT dimer_Yp = complex of STAT_Yp {phosphorylated}, STAT_Yp {phosphorylated}
  STAT_Yp: any of STAT1, STAT2, STAT3, STAT4, STAT5B, STAT5A, STAT6
Evidence (PubMed): 14607831
Followed by: step 2

(2) Translocation
Reaction: mRNA (SOCS1) (IGS_0000040) [nucleoplasm] -> mRNA (SOCS1) (IGS_0000040) [cytoplasm]
Evidence (PubMed): 14607831
Followed by: step 3

(3) Translation
Template: mRNA (SOCS1) (IGS_0000040) [cytoplasm]
Product: SOCS1 [cytosol]
Where:
  SOCS1: any of SOCS1
Evidence (PubMed): 14607831

Genes (10): IGS_0000040, IMR_0100839, SOCS1, STAT1, STAT2, STAT3, STAT4, STAT5A, STAT5B, STAT6

Pathway: Gene expression of SOCS1 by STAT dimer ( JAK-STAT pathway and regulation pathway Diagram )
INOH (Pathway Commons 12) P149

Evidence (PubMed): 14607831